Pathway figure: Cell Death in Coronavirus Infections: Uncovering Its Role during COVID-19
Paper: Cell Death in Coronavirus Infections: Uncovering Its Role during COVID-19. Annamaria Paolini, et al. Cells. 2021 Jul;10(7):1585. PMC8306954, F2
Possible Homo sapiens genes, matched automatically to the figure's text: ACE2, TRAF3, NLRP3, TNF, MLKL
Possible Mus musculus genes, matched automatically to the figure's text: Ace2, Traf3, Nlrp3, Tnf, Mlkl

Caption: Possible cell death mechanisms induced by SARS-CoV-2 proteins and cytokine production. (A) SARS-CoV-2 E protein stimulates the nuclear factor kappa B (NF-kB) signaling pathway, leading to the production and release of inflammatory cytokines. Tumor necrosis factor (TNF) and interferon gamma (IFN-γ), binding their receptor, can trigger three different mechanisms: (1) apoptosis via the extrinsic pathway; (2) necroptosis through the phosphorylation of mixed lineage kinase domain-like (MLKL); (3) pyroptosis by the cleavage of inactive full-length gasdermin into its active form that can form membrane pores. (B) E protein contributes to the loss of ionic balance by facilitating Ca2+ leakage from endoplasmic reticulum into the cytosol, together with viral membrane-associated protein ORF3a that mediates the efflux of K+. The consequent mitochondrial damages and reactive oxygen species (ROS) production activate NLR family pyrin domain-containing 3 (NLRP3) inflammasome which induces pyroptosis. (C) Cytosolic ORF3a can activate NLRP3 by the promotion of TNFR-associated factor 3 (TRAF3) -mediated ubiquitination of apoptosis-associated speck-like protein containing a CARD (ASC), enhancing the pyroptosis pathway. (D) Crosstalk between the main cell death pathways that occurs during SARS-CoV-2 infection leads to the phenomenon of PANoptosis.
